Pathway: UMP biosynthesis via salvage pathway
Organism: Streptococcus pneumoniae serotype 2 (strain D39 / NCTC 7466)

Class: Pyrimidine metabolism

Sub-pathway: UMP from uridine
Step 1 of 1: Uridine kinase, gene udk (SPD_1068), UniProt Q04KA9, EC 2.7.1.48
  uridine + ATP = UMP + ADP + H(+) [RHEA:16825]
  cytidine + ATP = CMP + ADP + H(+) [RHEA:24674]
  Location: Cytoplasm
  Evidence for the pathway: by sequence model
